MNXR116729: ADAMTS13 endopeptidase

Reaction: a degraded product of von willebrand factor = Vonicog alfa (USAN) + H2O
Not balanced or not checked.
EC numbers: 3.4.24.87 (ADAMTS13 endopeptidase)

The same reaction in each source database:
- MetaCyc RXN-11137: H2O + a von willebrand factor => a degraded product of von willebrand factor
